Pathway figure: p53 transcription-dependent and -independent activation of apoptotic pathway
Paper: New small molecules, ISA27 and SM13, inhibit tumour growth inducing mitochondrial effects of p53. D Sorriento, et al. Br J Cancer. 2015 Jan 6;112(1):77-85. PMC4453617, F8
Possible Homo sapiens genes, matched automatically to the figure's text: MDM2, TP53, BAX

Caption: p53 transcription-dependent and -independent activation of apoptotic pathway. (A) p53 is activated in response to DNA damage and induces the apoptotic pathway through two alternative mechanisms, one dependent on transcriptional activity of p53 and one independent from transcriptional activity of p53. Indeed, activated p53 can move towards nucleus to activate the transcription of pro-apoptotic genes or move towards mitochondria to induce the release of cytochrome c. (B) Under basal conditions, MDM2 binds p53, thus leading to the degradation of the protein. SM13 inhibits MDM2/p53 binding by competing with p53 for binding to MDM2. SM13 therefore leads to the inhibition of MDM2-dependent degradation of p53 and to the increase of p53 levels. p53 binds and inhibits antiapoptotic proteins (BclXL); thus, inducing Bax levels on mitochondrial membrane, which leads to the release of citochrome c from mitochondria that on turn activates apoptotic events.
